Drug: Lincomycin (USAN/INN)
KEGG drug D00223
Also called: LCM

## Properties
- Formula: C18H34N2O6S
- Exact mass: 406.2138
- Mol weight: 406.54

## Efficacy
- Antibacterial, Protein biosynthesis inhibitor

## Targets
- 50S ribosomal subunit

## Pathways of the targets
- Ribosome (ko03010)

## Class
- Antibacterial
- DG01578  Lincosamide antibiotic

## Classification
- Anatomical Therapeutic Chemical (ATC) classification > J ANTIINFECTIVES FOR SYSTEMIC USE > J01 ANTIBACTERIALS FOR SYSTEMIC USE > J01F MACROLIDES, LINCOSAMIDES AND STREPTOGRAMINS > J01FF Lincosamides > J01FF02 Lincomycin
- Drug groups > Antibacterial > DG01578  Lincosamide antibiotic > DG00607  Lincomycin
- Antimicrobials > Antibacterials > Protein biosynthesis inhibitor > Lincosamide

## Comment
- Same as: C06812
- ATC code: J01FF02
- Chemical structure group: DG00607
- Product (DG00607): D02346<JP/US>

## Cross-references
- CAS: 154-21-2
- PubChem: 7847290
- PDB-CCD: 3QB[PDBj]
- LigandBox: D00223
- NIKKAJI: J22.137F
